Esfenvalerate: biotransformation pathway (enviPath, EAWAG-SOIL)

In all systems the total radioactivity recoveries ranged from 88 - 101%AR. In the majority of samples the mass balance was greater than 97%AR. At the end of the 12 month incubation period, 50.5, 5.0 and 14.3%AR was recovered as 14CO2 from the sandy loam, silty loam and silty clay loam soils, respectively. Extractable residues decreased over time and accounted for 22.5, 70.4 and 25.9% AR respectively in the same soils and after the incubation period. Conversely, unextractable residues increased with time reaching values of 26.0, 24.5 and 53.4%AR, respectively, after 12 months. In addition to undegraded fenvalerate that represented at the end of the study, respectively, 16.6, 32.4 and 11.7% AR 4′-OH-Fen, CPIA, CONH2-Fen and several other minor metabolites were detected in the three soils tested. CONH2-Fen was observed as the major metabolite formed and reached up to 32%AR in the silty clay loam soil and 10% in the silty loam soil at the end of the study. It is suggested that to some extent hydrolysis of unextractable residues gives rise to CPIA.